MNXR143949: podophyllotoxin glucosyltransferase

Reaction: UDP + podophyllotoxin 7-glucoside + H(+) = podophyllotoxin + UDP-alpha-D-glucose
Mass and charge balanced.
Compounds:
- UDP (MNXM1102128; chebi:58223), C9H11N2O12P2, charge -3, SMILES O=C1C=CN([C@@H]2O[C@H](COP(=O)([O-])OP(=O)([O-])[O-])[C@@H](O)[C@H]2O)C(=O)N1
- podophyllotoxin 7-glucoside (MNXM148441; metacycM:CPD-16746), C28H32O13, charge 0, SMILES COC1=CC([C@@H]2C3=CC4=C(C=C3[C@@H](O[C@@H]3O[C@H](CO)[C@@H](O)[C@H](O)[C@H]3O)C3COC(=O)C32)OCO4)=CC(OC)=C1OC
- H(+) (MNXM1; mnx:PROTON), H, charge 1, SMILES [H+]
- podophyllotoxin (MNXM12703; chebi:50305), C22H22O8, charge 0, SMILES COC1=CC([C@@H]2C3=C(C=C4OCOC4=C3)[C@H](O)[C@H]3COC(=O)[C@H]23)=CC(OC)=C1OC
- UDP-alpha-D-glucose (MNXM1364019; chebi:58885), C15H22N2O17P2, charge -2, SMILES O=C1C=CN([C@@H]2O[C@H](COP(=O)([O-])OP(=O)([O-])O[C@H]3O[C@H](CO)[C@@H](O)[C@H](O)[C@H]3O)[C@@H](O)[C@H]2O)C(=O)N1
EC numbers: 2.4.1

The same reaction in each source database:
- MetaCyc RXN-15491 (podophyllotoxin glucosyltransferase): UDP-alpha-D-glucose + podophyllotoxin => podophyllotoxin 7-glucoside + UDP + H+
- ModelSEED rxn45669 (podophyllotoxin glucosyltransferase): UDP-glucose + Podophyllotoxin = UDP + podophyllotoxin 7-glucopyranoside
